Curated chemical-gene interactions, Comparative Toxicogenomics Database
Organism: Rattus norvegicus

The compound results in decreased activity of protein:
- Ache (PMID 11048668)
- Pnpla6 (PMID 2238440)

The compound results in increased expression of mRNA:
- Crh (PMID 12039681)

The compound results in increased secretion of protein:
- Crh (PMID 12039681)

The compound results in increased expression of protein alternative form:
- Pomc (PMID 11048668)

The compound results in decreased expression of protein:
- Tshb (PMID 15891268)

Interactions in context:
- the compound binds to and results in increased phosphorylation of and results in decreased activity of ACHE protein (PMID 2097819)
- [acephate co-treated with the compound co-treated with Nicotine] results in increased activity of CAT protein (PMID 10874619)
- Atropine inhibits the reaction [the compound results in increased expression of CRH mRNA] (PMID 12039681)
- Atropine inhibits the reaction [the compound results in increased secretion of CRH protein] (PMID 12039681)
- gamma-Aminobutyric Acid inhibits the reaction [the compound results in increased expression of CRH mRNA] (PMID 12039681)
- gamma-Aminobutyric Acid inhibits the reaction [the compound results in increased secretion of CRH protein] (PMID 12039681)
- the compound promotes the reaction [FOS protein binds to CRH promoter] (PMID 12039681)
- Propranolol inhibits the reaction [the compound results in increased expression of CRH mRNA] (PMID 12039681)
- Propranolol inhibits the reaction [the compound results in increased secretion of CRH protein] (PMID 12039681)
- [pralidoxime co-treated with Atropine] inhibits the reaction [the compound results in decreased expression of TSHB protein] (PMID 15891268)

Effects on cell and tissue processes:
- [the compound affects detection of oxidative stress] which results in increased abundance of Thiobarbituric Acid Reactive Substances, in Brain (PMID 19778260)
- the compound results in increased detection of oxidative stress, in Brain (PMID 19778260)
- Phenylisopropyladenosine inhibits the reaction [[the compound affects detection of oxidative stress] which results in increased abundance of Thiobarbituric Acid Reactive Substances], in Brain (PMID 19778260)
- the compound results in increased lipid droplet formation, in Diaphragm (PMID 19778260)
- Phenylisopropyladenosine inhibits the reaction [the compound results in increased lipid droplet formation], in Diaphragm (PMID 19778260)
- the compound results in increased necrotic cell death, in Diaphragm (PMID 19778260)
- Phenylisopropyladenosine inhibits the reaction [the compound results in increased necrotic cell death], in Diaphragm (PMID 19778260)

Compound: methamidophos (MeSH C014655)
